Organism: Trichophyton verrucosum (strain HKI 0517)

Member: Non-reducing polyketide synthase nscA, gene nscA, UniProt D4CZZ2, EC 2.3.1.-
  Cofactors: pantetheine 4'-phosphate
  Function: Non-reducing polyketide synthase; part of the gene cluster that mediates the biosynthesis of neosartoricin B, a prenylated anthracenone that probably exhibits T-cell antiproliferative activity, suggestive of a physiological role as an immunosuppressive agent (PubMed:23758576). The non-reducing polyketide synthase nscA probably synthesizes and cyclizes the decaketide backbone (By similarity). The hydrolase nscB then mediates the product release through hydrolysis followed by spontaneous decarboxylation (By similarity). The prenyltransferase nscD catalyzes the addition of the dimethylallyl group to the aromatic C5 (By similarity). The FAD-dependent monooxygenase nscC is then responsible for the stereospecific hydroxylation at C2 (By similarity). Neosartoricin B can be converted into two additional compounds neosartoricins C and D (By similarity). Neosartoricin C is a spirocyclic compound that is cyclized through the attack of C3 hydroxyl on C14, followed by dehydration (By similarity). On the other hand, neosartoricin D is a further cyclized compound in which attack of C2 on C14 in neosartoricin C results in the formation of the acetal-containing dioxabicyclo-octanone ring (By similarity). Both of these compounds are novel and possibly represent related metabolites of the gene cluster (By similarity).
  Evidence for the pathway: curator inference (PMID:23758576)
Member: Lactamase-like protein nscB, gene nscB, UniProt D4CZZ5, EC 3.1.-.-
  Cofactors: Zn(2+)
  Function: Lactamase-like protein; part of the gene cluster that mediates the biosynthesis of neosartoricin B, a prenylated anthracenone that probably exhibits T-cell antiproliferative activity, suggestive of a physiological role as an immunosuppressive agent (PubMed:23758576). The non-reducing polyketide synthase nscA probably synthesizes and cyclizes the decaketide backbone (By similarity). The hydrolase nscB then mediates the product release through hydrolysis followed by spontaneous decarboxylation (By similarity). The prenyltransferase nscD catalyzes the addition of the dimethylallyl group to the aromatic C5 (By similarity). The FAD-dependent monooxygenase nscC is then responsible for the stereospecific hydroxylation at C2 (By similarity). Neosartoricin B can be converted into two additional compounds neosartoricins C and D (By similarity). Neosartoricin C is a spirocyclic compound that is cyclized through the attack of C3 hydroxyl on C14, followed by dehydration (By similarity). On the other hand, neosartoricin D is a further cyclized compound in which attack of C2 on C14 in neosartoricin C results in the formation of the acetal-containing dioxabicyclo-octanone ring (By similarity). Both of these compounds are novel and possibly represent related metabolites of the gene cluster (By similarity).
  Evidence for the pathway: curator inference (PMID:23758576)
Member: FAD-dependent monooxygenase nscC, gene nscC, UniProt D4CZZ4, EC 1.-.-.-
  Cofactors: FAD
  Function: FAD-dependent monooxygenase; part of the gene cluster that mediates the biosynthesis of neosartoricin B, a prenylated anthracenone that probably exhibits T-cell antiproliferative activity, suggestive of a physiological role as an immunosuppressive agent (PubMed:23758576). The non-reducing polyketide synthase nscA probably synthesizes and cyclizes the decaketide backbone (By similarity). The hydrolase nscB then mediates the product release through hydrolysis followed by spontaneous decarboxylation (By similarity). The prenyltransferase nscD catalyzes the addition of the dimethylallyl group to the aromatic C5 (By similarity). The FAD-dependent monooxygenase nscC is then responsible for the stereospecific hydroxylation at C2 (By similarity). Neosartoricin B can be converted into two additional compounds neosartoricins C and D (By similarity). Neosartoricin C is a spirocyclic compound that is cyclized through the attack of C3 hydroxyl on C14, followed by dehydration (By similarity). On the other hand, neosartoricin D is a further cyclized compound in which attack of C2 on C14 in neosartoricin C results in the formation of the acetal-containing dioxabicyclo-octanone ring (By similarity). Both of these compounds are novel and possibly represent related metabolites of the gene cluster (By similarity).
  Evidence for the pathway: curator inference (PMID:23758576)
Member: Prenyltransferase nscD, gene nscD, UniProt D4CZZ3, EC 2.5.1.-
  Function: Prenyltransferase; part of the gene cluster that mediates the biosynthesis of neosartoricin B, a prenylated anthracenone that probably exhibits T-cell antiproliferative activity, suggestive of a physiological role as an immunosuppressive agent (PubMed:23758576). The non-reducing polyketide synthase nscA probably synthesizes and cyclizes the decaketide backbone (By similarity). The hydrolase nscB then mediates the product release through hydrolysis followed by spontaneous decarboxylation (By similarity). The prenyltransferase nscD catalyzes the addition of the dimethylallyl group to the aromatic C5 (By similarity). The FAD-dependent monooxygenase nscC is then responsible for the stereospecific hydroxylation at C2 (By similarity). Neosartoricin B can be converted into two additional compounds neosartoricins C and D (By similarity). Neosartoricin C is a spirocyclic compound that is cyclized through the attack of C3 hydroxyl on C14, followed by dehydration (By similarity). On the other hand, neosartoricin D is a further cyclized compound in which attack of C2 on C14 in neosartoricin C results in the formation of the acetal-containing dioxabicyclo-octanone ring (By similarity). Both of these compounds are novel and possibly represent related metabolites of the gene cluster (By similarity).
  Evidence for the pathway: curator inference (PMID:23758576)

Pathway: Secondary metabolite biosynthesis in Trichophyton verrucosum (strain HKI 0517).
